Metabolic pathway of orally ingested curcumin
Comparative absorption of curcumin formulations. Ralf Jäger, et al. Nutr J. 2014;13:11-11. PMC3918227, F1

Metabolic pathway of orally ingested curcumin [].
